Prilocaine
KEGG compound C07531

[Properties]
* Formula: C13H20N2O
* Exact mass: 220.1576
* Mol weight: 220.31

[Comment]
* Same as: D00553

[Cross-references]
* CAS: 721-50-6
* PubChem: 9734
* ChEBI: 8404
* NIKKAJI: J6.949C
